Relations of Homo sapiens NSUN5P1 in Comparative Toxicogenomics Database, through Pathway Commons
This database curates links between chemicals and genes. Its gene-to-gene pairs are inferred by rule, often only because both genes are linked to the same chemical, so the cited papers may not show a direct effect.

NSUN5P1 has its expression controlled by INS [PMID 28628672].
NSUN5P1 is affected by 3-isobutyl-1-methyl-7H-xanthine [PMID 28628672]; 4,4'-sulfonyldiphenol [PMID 28628672]; CGP 52608 [PMID 28238834]; acrylamide [PMID 32763439]; aristolochic acid A [PMID 33212167]; bisphenol A [PMID 28628672]; bisphenol F [PMID 28628672]; dexamethasone [PMID 28628672]; indometacin [PMID 28628672]; leflunomide [PMID 28988120]; sunitinib [PMID 31533062].
NSUN5P1 is in a complex with RORA.